MNXR103884: RE3345

Reaction: 6,7-dihydro-5-oxo-12-epi-LTB4 + ATP + CoA = diphosphate + 5-oxo-12(S)-hydroxy-eicosa-8E,10E,14Z-trienoyl-CoA + H(+) + AMP
Mass and charge balanced.
Compounds:
- 6,7-dihydro-5-oxo-12-epi-LTB4 (MNXM1107223; chebi:175293), C20H32O4, charge 0, SMILES CCCCC/C=C\C[C@@H](O)/C=C/C=C/CCC(=O)CCCC(=O)O
- ATP (MNXM3; chebi:30616), C10H12N5O13P3, charge -4, SMILES NC1=NC=NC2=C1N=CN2[C@@H]1O[C@H](COP(=O)([O-])OP(=O)([O-])OP(=O)([O-])[O-])[C@@H](O)[C@H]1O
- CoA (MNXM727276; chebi:57287), C21H32N7O16P3S, charge -4, SMILES CC(C)(COP(=O)([O-])OP(=O)([O-])OC[C@H]1O[C@@H](N2C=NC3=C2N=CN=C3N)[C@H](O)[C@@H]1OP(=O)([O-])[O-])[C@@H](O)C(=O)NCCC(=O)NCCS
- diphosphate (MNXM11; chebi:33019), HO7P2, charge -3, SMILES [H]OP(=O)([O-])OP(=O)([O-])[O-]
- 5-oxo-12(S)-hydroxy-eicosa-8E,10E,14Z-trienoyl-CoA (MNXM162806; biggM:CE5342), C41H62N7O19P3S, charge -4, SMILES CCCCCC=CC[C@H](O)/C=C/C=C/CCC(=O)CCCC(=O)SCCNC(=O)CCNC(=O)C(O)C(C)(C)COP(=O)([O-])OP(=O)([O-])OCC1O[C@H](N2C=NC3=C2N=CN=C3N)C(O)C1OP(=O)([O-])[O-]
- H(+) (MNXM1; mnx:PROTON), H, charge 1, SMILES [H+]
- AMP (MNXM728294; chebi:456215), C10H12N5O7P, charge -2, SMILES NC1=NC=NC2=C1N=CN2[C@@H]1O[C@H](COP(=O)([O-])[O-])[C@@H](O)[C@H]1O

The same reaction in each source database:
- BiGG RE3345C (RE3345): AMP C10H12N5O7P + Diphosphate + 5-oxo-12(S)-hydroxy-eicosa-8E,10E,14Z-trienoyl-CoA = ATP C10H12N5O13P3 + Coenzyme A + 6,7-dihydro-5-oxo-12-epi-leukotriene B
- BiGG RE3345M (RE3345): AMP C10H12N5O7P + Diphosphate + 5-oxo-12(S)-hydroxy-eicosa-8E,10E,14Z-trienoyl-CoA = ATP C10H12N5O13P3 + Coenzyme A + 6,7-dihydro-5-oxo-12-epi-leukotriene B
- BiGG RE3345R (RE3345): AMP C10H12N5O7P + Diphosphate + 5-oxo-12(S)-hydroxy-eicosa-8E,10E,14Z-trienoyl-CoA = Coenzyme A + ATP C10H12N5O13P3 + 6,7-dihydro-5-oxo-12-epi-leukotriene B
- BiGG RE3345X (RE3345): AMP C10H12N5O7P + Diphosphate + 5-oxo-12(S)-hydroxy-eicosa-8E,10E,14Z-trienoyl-CoA = ATP C10H12N5O13P3 + Coenzyme A + 6,7-dihydro-5-oxo-12-epi-leukotriene B
